Complex: transcription factor TFIIF complex
Organism: Saccharomyces cerevisiae S288C
Source: CYC2008 curated catalogue

Subunits:
TAF14
TFG1
TFG2

Method: Affinity Capture-Western,Two-hybrid,Reconstituted Complex
References: PMID 15896708